Text mining of the figure suggests these Homo sapiens genes: GDF15, BMP2, CREB1, ALK, GFRAL, OPA1, MSC, FGF21

Caption: Schematic representation of the relationship between mitochondrial homeostasis and the properties of GDF15: GDF15 modulates mitochondrial functions by inducing mitochondria-related genes. OMM: outer mitochondrial membrane, IMM: inner mitochondrial membrane. In the figure, the main proteins orchestrating mitochondrial homeostasis are highlighted: DRP1, dynamin-related protein 1; Mfn 1–2, mitofusin 1 and 2; OPA-1: optic atrophy protein-1. Fibroblast growth factor 21 (FGF21) and adenine nucleotide translocator isoform 1 (ANT1) are regulators of mitochondrial metabolism. The paracrine mechanisms, mediated by factors released by the stem cells and implicating microRNAs (miRNA), play a role in cytoprotection of the myocardium. Exosomes, especially those secreted by different cardiac stem cells, confer cardioprotective effects. Stem cells and muscular smooth cells (MSC) secrete growth factors such as vascular endothelial growth factor (VEGF) and fibroblast growth factor-2 (FGF-2). Tissue damage and cellular stress induce the expression and secretion of GDF15 from various cells in the myocardium. Glial-derived neurotrophic factor (GDNF) family receptor α-like (GFRAL) is an endogenous receptor for GDF15; it is identified selectively in some areas of the brain. GDF15 interacts on endothelial cells with a receptor-pair consisting of activin receptor-like kinase (ALK). GDF15 regulates the signaling pathways that are essential for regulating proliferation and angiogenesis through activation of ALK receptors and phosphorylation of Smad. GDF15 activates PI3K/AKT. The AKT pathway is directly linked to C-AMP response element-binding protein (CREB1) activation. Subsequently, activated CREB1 acts as transcription factor in the nucleus by directly binding the promoter region of GDF15. After myocardial injury and hypoxia, hypoxia-inducible factors (HIFs) are molecular mediators of the response to hypoxia. HIF-1α is a transcription factor and GDF15 activates the HIF-1α signal (+: stimulation; −: inhibition; ↓: decrease).
Paper: GDF15 and Cardiac Cells: Current Concepts and New Insights. Luc Rochette, et al. Int J Mol Sci. 2021 Aug;22(16):8889. PMC8396208, F2
Pathway figure: GDF15 and Cardiac Cells: Current Concepts and New Insights
